regulation of ck1/cdk5 by type 1 glutamate receptors

Organism: Homo sapiens
Source: BioCarta (as imported by the Pathway Interaction Database) ck1pathway

Steps (the source gives no order; links and order are inferred where one step's product is used by another):

1. Complex assembly
Equation: dopamine [extracellular region] + D1/g-alpha-s/g-beta/g-gamma/GDP → dopamine/D1/g-beta/g-gamma + G-alpha-s/GTP
Where:
  D1/g-alpha-s/g-beta/g-gamma/GDP = complex of G-alpha-S (GNAS), G-gamma (GNGT1), D1 (DRD1), G-beta (GNB1), guanosine diphosphate
  dopamine/D1/g-beta/g-gamma = complex of G-gamma (GNGT1), dopamine, D1 (DRD1), G-beta (GNB1)
  G-alpha-s/GTP = complex of G-alpha-S (GNAS), gtp
Leads to: step 2

2.
Equation: 3',5'-cyclic amp synthetase (ADCY1) → 3',5'-cyclic amp synthetase (ADCY1) {active}
Enzyme or catalyst: G-alpha-s/GTP
Leads to: step 3

3.
Equation: atp → cyclic amp
Enzyme or catalyst: 3',5'-cyclic amp synthetase (ADCY1) {active}
Leads to: step 4

4.
Equation: PKA → PKA {active}
Enzyme or catalyst: cyclic amp
Where:
  PKA = complex of PKA regulatory type II alpha (PRKAR2A), PKA regulatory type II beta (PRKAR2B), PKA catalytic gamma (PRKACG), PKA regulatory type I alpha (PRKAR1A), PKA catalytic beta (PRKACB), PKA regulatory type I beta (PRKAR1B)
  PKA {active} = complex of PKA regulatory type II alpha (PRKAR2A), PKA regulatory type II beta (PRKAR2B), PKA catalytic gamma (PRKACG), PKA regulatory type I alpha (PRKAR1A), PKA catalytic beta (PRKACB), PKA regulatory type I beta (PRKAR1B)
Leads to: step 5, step 19, step 21

5. Transport
Equation: calcium [extracellular region] → calcium [cytoplasm]
Enzyme or catalyst: PKA {active}
Leads to: step 12, step 15

6. Complex assembly
Equation: mGLUR1 (GRM1) + DHPG [extracellular region] → DHPG/mGLUR1
Where:
  DHPG/mGLUR1 = complex of mGLUR1 (GRM1), DHPG
Leads to: step 7

7.
Equation: phosphatidylinositol phospholipase c, pi-plc (PLCB1) → phosphatidylinositol phospholipase c, pi-plc (PLCB1) {active}
Enzyme or catalyst: DHPG/mGLUR1
Leads to: step 8

8.
Equation: PIP2 → IP3 + DAG
Enzyme or catalyst: phosphatidylinositol phospholipase c, pi-plc (PLCB1) {active}
Leads to: step 9

9. Transport
Equation: calcium → calcium [cytoplasm]
Enzyme or catalyst: IP3
Leads to: step 12, step 15

10.
Equation: D2/GRK2/NCS-1 + dopamine [extracellular region] → dopamine/D2/GRK2/NCS-1
Where:
  D2/GRK2/NCS-1 = complex of D2 (DRD2), GRK2, NCS-1 (NCS1)
  dopamine/D2/GRK2/NCS-1 = complex of D2 (DRD2), dopamine, GRK2, NCS-1 (NCS1)
Leads to: step 11

11. Transport
Equation: calcium [extracellular region] → calcium [cytoplasm]
Enzyme or catalyst: dopamine/D2/GRK2/NCS-1
Leads to: step 12, step 15

12.
Equation: CK1-delta (CSNK1D) → CK1-delta (CSNK1D) {active}
Enzyme or catalyst: calcium [cytoplasm]
Leads to: step 22, step 13, step 14

13.
Equation: CK1-delta (CSNK1D) {active} → CK1-delta (CSNK1D)
Enzyme or catalyst: IC261
Leads to: step 12

14.
Equation: P35/CDK5 → P35/CDK5 {active}
Enzyme or catalyst: CK1-delta (CSNK1D) {active}
Where:
  P35/CDK5 = complex of P35 (CDK5R1), CDK5
  P35/CDK5 {active} = complex of P35 (CDK5R1), CDK5
Leads to: step 18

15. Complex assembly
Equation: CaM + calcium [cytoplasm] → CaM/Ca ++
Where:
  CaM = any of Similar to CaM1, Similar to CaM2, CaM1, CaM2 (CAMK2B), CaM3, Similar to CaM3
  CaM/Ca ++ = complex of CaM, calcium
Leads to: step 16

16.
Equation: Calcineurin A alpha (PPP3CA) → Calcineurin A alpha (PPP3CA) {active}
Enzyme or catalyst: CaM/Ca ++
Leads to: step 17

17.
Equation: DARPP-32 (PPP1R1B) {active} → DARPP-32 (PPP1R1B)
Enzyme or catalyst: Calcineurin A alpha (PPP3CA) {active}
Leads to: step 18, step 21

18.
Equation: DARPP-32 (PPP1R1B) → DARPP-32 (PPP1R1B) {active}
Enzyme or catalyst: P35/CDK5 {active}
Inhibited by: butyrolactone
Leads to: step 19, step 20

19.
Equation: PP2A (PPP2R5D) → PP2A (PPP2R5D) {active}
Enzyme or catalyst: PKA {active}
Inhibited by: DARPP-32 (PPP1R1B) {active}
Leads to: step 20

20.
Equation: DARPP-32 (PPP1R1B) {active} → DARPP-32 (PPP1R1B)
Enzyme or catalyst: PP2A (PPP2R5D) {active}
Leads to: step 18, step 21

21.
Equation: DARPP-32 (PPP1R1B) → DARPP-32 (PPP1R1B) {active}
Enzyme or catalyst: PKA {active}
Leads to: step 22, step 17, step 23

22.
Equation: DARPP-32 (PPP1R1B) {active} → DARPP-32 (PPP1R1B) {active}
Enzyme or catalyst: CK1-delta (CSNK1D) {active}

23.
Equation: PPP1CA {active} → PPP1CA
Enzyme or catalyst: DARPP-32 (PPP1R1B) {active}

Members (24): ADCY1, CAMK2B, CDK5, CDK5R1, CSNK1D, DRD1, DRD2, GNAS, GNB1, GNGT1, GRK2, GRM1, NCS1, PLCB1, PPP1CA, PPP1R1B, PPP2R5D, PPP3CA, PRKACB, PRKACG, PRKAR1A, PRKAR1B, PRKAR2A, PRKAR2B